Decreased, Nitric Oxide leads to Decreased, Long-term potentiation (LTP)
Key event relationship 212, AOP-Wiki
Upstream event: Decreased, Nitric Oxide
Downstream event: Decreased, Long-term potentiation (LTP)

Part of:
- Calcium-mediated neuronal ROS production and energy imbalance (AOP 26)

Empirical evidence:
- Nitric oxide (NO) is important for Long-term potentiation (LTP). NO synthesase inhibitor administration prevents LTP [1].

References:
- ↑ Bon, C.L.M., Garthwaite, J. 2003. J Neurosci 23(5): 1941-48.